Candidate Homo sapiens genes, from OCR of the figure and alias matching: FZD1, WNT16, GDF6, GDF7, FZD4, CTNNB1, WNT4, BMP10, BMP15, WNT8B, WNT9A, BRAF, FZD2, BMP8A, AMPD1, TGFB2, GDF2, BMP1, WNT8A, BMP2, BMP4, TGFB3, GDF1, GDF3, FZD6, RAF1, GDF5, SMAD6, TGFB1, BMP3, FZD7, WNT5A, WNT6, WNT7A, WNT7B, SMAD9, SMAD5, WNT1, WNT2, BMP8B, BMP7, FZD10, FZD9, FZD8, SMAD4, FZD5, WNT5B, BMP5, WNT3, SMAD2, WNT10A, WNT3A, SMAD3, BMP6, FZD3, WNT2B, WNT10B, SMAD1, SMAD7, WNT11, WNT9B, ARAF, LRPAP1

Caption: Positive effects of CDK8 at pre- and post-initiation steps. (A) CDK8 couples receptor-regulated SMAD (R-SMAD) transactivation and turnover. R-SMADs are activated by C-terminal phosphorylation and translocate to the nucleus with SMAD4 where they form transcription complexes at TGFβ-and BMP-regulated genes. In the cytoplasm, phosphorylation of their linker region is antagonistic and leads to proteasomal degradation. However, in the nucleus, agonist-induced linker phosphorylation by CDK8 and CDK9 enhances the transactivation potential of R-SMADs by facilitating interaction with coactivators (CoActs). Eventually, nuclear phosphorylation leads to transactivation-coupled turnover. (B) CDK8 is required for β-catenin-dependent transcription. In the absence of Wnt signaling, β-catenin is targeted for degradation by a complex of GSK3β, axin and APC. Wnt binding to Frizzled receptors leads to stabilization of β-catenin allowing its translocation to the nucleus and formation of transcription complexes with TCF/LEF at Wnt-responsive genes. The transactivation domain of β-catenin recruits Mediator by direct physical interaction with MED12. CDK8 contributes to β-catenin transactivation by targeting E2F1, the transcriptional machinery or the β-catenin/TCF/LEF complex itself. (C) CDK8 promotes elongation at serum-responsive genes. Mitogen-driven activation of the RAS/RAF/MEK/ER K pathway leads to transcription of ELK1-dependent serum responsive genes. CDK8 promotes the recruitment of P-TEFb providing a mechanism by which CDK8-Mediator can positively affect transcription at steps subsequent to RNAPII recruitment.
Paper: CDK8. Matthew D Galbraith, et al. Transcription. 2010 Jul-Aug;1(1):4-12. PMC3035184, F3
Pathway figure: Positive effects of CDK8 at pre- and post-initiation steps
